enterocin NKR-5-3B biosynthetic gene cluster from Enterococcus faecium (MIBiG BGC0001291)

Organism: Enterococcus faecium (NCBI taxon 1352)
Biosynthetic class: ribosomal, RiPP
Locus: LC068607.1
Annotation: completeness unknown, quality questionable.

Compounds
- enterocin NKR-5-3B

Genes, in cluster order
- BAT21389.1 (236 aa, + strand): hypothetical protein
- BAT21390.1 (360 aa, + strand): hypothetical protein
- BAT21391.1 (135 aa, + strand): hypothetical protein
- enkB (BAT21392.1; 87 aa, + strand): enterocin NKR-5-3B precursor peptide. predicted role: biosynthetic; domains TIGR03651
- enkB1 (BAT21393.1; 394 aa, + strand): protein involved in secretion and immunity
- enkB2 (BAT21394.1; 172 aa, + strand): protein involved in maturation
- enkB3 (BAT21395.1; 196 aa, + strand): protein involved in secretion and immunity. predicted role: transport
- enkB4 (BAT21396.1; 165 aa, + strand): immunity protein
- BAT21397.1 (436 aa, - strand): hypothetical protein
- BAT21398.1 (190 aa, - strand): hypothetical protein. predicted role: biosynthetic; domains AgrB

References: PMID 26503847